Automatic matches of the figure's words to Homo sapiens gene names (unchecked): HLA-DRB1, MTR, CBS

Caption: The classic TSP whereby homocysteine (hCys) is converted to cysteine (Cys) is shaded.
Paper: Alternative functions of the brain transsulfuration pathway represent an underappreciated aspect of brain redox biochemistry with significant potential for therapeutic engagement. Kenneth Hensley, et al. Free Radic Biol Med. ;0:123-134. PMC4280296, Figure 1
Pathway figure: Alternative functions of the brain transsulfuration pathway represent an underappreciated aspect of brain redox biochemistry with significant potential for therapeutic engagement
